Reaction: [Undecaprenyl-galactose-(beta1->3)-galactofuranose-(alpha1->3)] 20 (MNXM1092402) + 18 UDP (MNXM1102128) = Undecaprenyl-galactose-(beta1->3)-galactofuranose-(alpha1->3) (MNXM1094355) + 9 UDP-alpha-D-galactofuranose (MNXM1102185) + 9 UDP-alpha-D-galactose (MNXM1104754)
Not balanced or not checked.
Compounds:
- [Undecaprenyl-galactose-(beta1->3)-galactofuranose-(alpha1->3)] 20 (MNXM1092402; biggM:OA67)
- UDP (MNXM1102128; chebi:58223), C9H11N2O12P2, charge -3, SMILES O=C1C=CN([C@@H]2O[C@H](COP(=O)([O-])OP(=O)([O-])[O-])[C@@H](O)[C@H]2O)C(=O)N1
- Undecaprenyl-galactose-(beta1->3)-galactofuranose-(alpha1->3) (MNXM1094355; biggM:udcdpgal_b1_3_galf_a1_3_gal)
- UDP-alpha-D-galactofuranose (MNXM1102185; chebi:66915), C15H22N2O17P2, charge -2, SMILES O=C1C=CN([C@@H]2O[C@H](COP(=O)([O-])OP(=O)([O-])O[C@H]3O[C@@H]([C@H](O)CO)[C@H](O)[C@H]3O)[C@@H](O)[C@H]2O)C(=O)N1
- UDP-alpha-D-galactose (MNXM1104754; chebi:66914), C15H22N2O17P2, charge -2, SMILES O=C1C=CN([C@@H]2O[C@H](COP(=O)([O-])OP(=O)([O-])O[C@H]3O[C@H](CO)[C@H](O)[C@H](O)[C@H]3O)[C@@H](O)[C@H]2O)C(=O)N1

The same reaction in each source database:
- BiGG: 18 UDP C9H11N2O12P2 + [Undecaprenyl-galactose-(beta1->3)-galactofuranose-(alpha1->3)] 20 = 9 UDPgalactose + 9 UDP-D-galacto-1,4-furanose + Undecaprenyl-galactose-(beta1->3)-galactofuranose-(alpha1->3)

Names: Lumped glycosyltransferase reactions group O:67 and polymerization

Source identifiers: BiGG GTLOA67
MetaNetX MNXR157959
